Pathway figure: Interplay between enteroviruses and the host autophagy pathway
Paper: PMC6550542
Possible Homo sapiens genes, matched automatically to the figure's text: CALCOCO2, NBR1, SNAP29
